BLVRA (biliverdin reductase A)
Signalling relations curated in SPIKE. Organism: Homo sapiens.

Downstream: BLVRA activates (+) HMOX1 by transcription regulation [Kravets 2004, PMID 14988408]
Downstream: BLVRA activates (+) PRKCB by phosphorylation [Maines 2007, PMID 17227757]
Downstream: BLVRA activates (+) JUN by transcription regulation [Lerner-Marmarosh 2005, PMID 15870194]
Downstream: BLVRA activates (+) ATF2 by transcription regulation [Lerner-Marmarosh 2005, PMID 15870194]